Text mining of the figure suggests these Homo sapiens genes: TNF, CXCL1, MT-CO1, CTNNB1

Caption: Schematic illustration of aspirin’s role in colorectal cancer prevention Cyclooxygenase (COX) dependent pathway (Left panel): Inhibition of COX-1 in platelets and COX-2 in epithelial cells. Prostaglandins (PGs) are important derivatives of arachidonic acid. Prostaglandins and thromboxane A2 (TXA2) play a role in platelet aggregation, atherosclerosis, and vasoconstriction. Prostaglandin E2 (PGE2) receptor is involved in cell growth, survival, and proliferation. It is an essential target for hydroxyprostaglandin dehydrogenase (HPDG). COX metabolism also involves gene by environment (GxE), single nucleotide polymorphisms (SNP) rs2920421 and rs2965667, and prostaglandin M (PG-M). COX independent pathway (Right panel): WNT β-catenin is an important target for aspirin by inhibition of protein phosphatase 2A (PP2A). It is also inhibited by the peroxisome proliferator activated receptor (PPAR) induced by the paracrine effect of PGE2. Chromosome 8q24 has an important SNP, rs6983267, which lowers the expression of MYC proto-oncogene via WNT signaling. Furthermore, aspirin mediates its effects via a mitogenic activated protein kinase (MAPK) signaling cascade, nuclear factor kappa beta (NF-kB) and resulting apoptosis (via c-myc and c-fos). Aspirin exerts its anti-inflammatory effects by targeting soluble tumor necrosis factor (TNF) receptor 2 and macrophage inhibitory cytokine (MIC). These actions induce a reduction in the generation of cytokines interleukin (IL) -1 and -6, TNF and chemokines
Paper: Aspirin for prevention of colorectal cancer in the elderly: friend or foe?. Abhilash Perisetti, et al. Ann Gastroenterol. 2021;34(1):1-11. PMC7774657, F1
Pathway figure: Aspirin’s role in colorectal cancer prevention Cyclooxygenase (COX) dependent pathway (Left panel): Inhibition of COX-1 in platelets and COX-2 in epithelial cells
